Pathway figure: Which patients are prone to suffer liver metastasis? A review of risk factors of metachronous liver metastasis of colorectal cancer
Paper: Which patients are prone to suffer liver metastasis? A review of risk factors of metachronous liver metastasis of colorectal cancer. Mengdi Hao, et al. Eur J Med Res. 2022;27:130. PMC9310475, F1
Automatic matches of the figure's words to Homo sapiens gene names (unchecked): APC, CTNNB1, MTOR, EGFR, GRB2, BRAF, GC
Automatic matches of the figure's words to Mus musculus gene names (unchecked): Apc, Ctnnb1, Mtor, Egfr, Grb2, Braf, Gc, ras

Caption: Overview of EGFR–RAS–RAF–MEK–MAPK pathway, a cellular signaling pathway involved in progression and proliferation of colorectal cancer
